Adenylylselenate (cpd03388) in ModelSEED biochemistry

formula C10H12N5O10PSe, charge -2, mass 473.0; SMILES Nc1ncnc2c1ncn2[C@@H]1O[C@H](COP(=O)([O-])O[Se](=O)(=O)[O-])[C@@H](O)[C@H]1O; InChIKey XCADVMZZFPIERR-KQYNXXCUSA-L

Synonyms: APSe; Adenosine-5'-phosphoselenate; adenosine 5'-phosphoselenate; adenosine phosphoselenate; adenosine-5'-phosphoselenate; adenylyl-selenate

KEGG C05686; MetaCyc CPD-13713; BiGG adsel

Formed in:
- AMP + H+ + Cytochrome c3+ + Selenite <=> Cytochrome c2+ + Adenylylselenate (rxn03371, EC 1.8.99.2)
- ATP + H+ + Selenate <=> PPi + Adenylylselenate (rxn03373, EC 2.7.7.4)
- AMP + 2 H+ + 2 Cytochrome c3+ + Selenite <=> 2 Cytochrome c2+ + Adenylylselenate (rxn13994, EC 1.8.99.2)
Consumed in:
- ATP + Adenylylselenate <=> ADP + H+ + 3'-Phosphoadenylylselenate (rxn03372, EC 2.7.1.25)
- 2 GSH + Adenylylselenate => AMP + 2 H+ + Oxidized glutathione + Selenite (rxn23130, EC 1.8.4.9)